ketoreductase RED2
KEGG ortholog K14633
Symbol: gra6, RED2
EC: 1.1.1.-

[Reactions catalysed]
Octaketide bicyclic intermediate + NADPH + H+ <=> (R)-Chiral alcohol + NADP+ (R09309)
(R)-Chiral alcohol <=> (R)-Hemiketal (R09310)

[Pathways]
Biosynthesis of type II polyketide products (map01057)
Biosynthesis of secondary metabolites (map01110)

[Functional classification]
Enzymes > 1. Oxidoreductases > 1.1  Acting on the CH-OH group of donors > 1.1.1  With NAD+ or NADP+ as acceptor > 1.1.1.-

[Cross-references]
RN: R09309 R09310

[References]
Ichinose K et al. Functional complementation of pyran ring formation in actinorhodin biosynthesis in Streptomyces coelicolor A3(2) by ketoreductase genes for granaticin biosynthesis. J Bacteriol 183:3247-50 (2001) doi:10.1128/JB.183.10.3247-3250.2001
Taguchi T et al. A new mode of stereochemical control revealed by analysis of the biosynthesis of dihydrogranaticin in Streptomyces violaceoruber Tu22. J Am Chem Soc 123:11376-80 (2001) doi:10.1021/ja015981+
Taguchi T et al. Remarkably different structures and reaction mechanisms of ketoreductases for the opposite stereochemical control in the biosynthesis of BIQ antibiotics. Bioorg Med Chem 12:5917-27 (2004) doi:10.1016/j.bmc.2004.08.026
